Pathway: L-proline biosynthesis
Organism: Rhodococcus opacus (strain B4)

Class: Amino-acid biosynthesis

Sub-pathway: L-glutamate 5-semialdehyde from L-glutamate
Step 1 of 2: Glutamate 5-kinase, gene proB (ROP_10320), UniProt C1AVJ9, EC 2.7.2.11
  L-glutamate + ATP = L-glutamyl 5-phosphate + ADP [RHEA:14877]
  Location: Cytoplasm
  Function: Catalyzes the transfer of a phosphate group to glutamate to form L-glutamate 5-phosphate.
  Evidence for the pathway: by sequence model
